Compound: Istamycin FU-10
KEGG compound C17981

Properties
- Formula: C12H24N2O8
- Exact mass: 324.1533
- Mol weight: 324.3276

Cross-references
- PubChem: 96024201
- ChEBI: 81432
